Organism: Homo sapiens
Source: CORUM
Cell line: HEK293 cells
Purification: far western blotting; mass spectrometry studies of complexes; flag tag
Reference: PMID 33961781

Subunits (2):
- PDE4A (phosphodiesterase 4A): 3',5'-cyclic-AMP phosphodiesterase 4A
- METAP2 (methionyl aminopeptidase 2): Methionine aminopeptidase 2

Complex: METAP2-PDE4A complex
Phosphodiesterases 4 (PDE4) act as proinflammatory enzymes via degradation of cAMP. PDE4A was found to interact with METAP2 (PMID: 26806620).
Functions: aminopeptidase activity; regulation of cAMP-mediated signaling
Drugs: PDE inhibitors enhance cAMP and cGMP signaling by preventing the degradation of these nucleotides. They were demonstrated to inhibit inflammatory cytokine, mediator release from inflammatory cells, and neutrophil chemotaxis or migratory activity. They also promotes apoptosis of these cells. Roflumilast has been shown to improve ciliary function in the bronchial epithelium. Formoterol significantly increased the inhibitory effect of roflumilast on the LPS induced release of the cytokines from human lung tissue (PMID: 28523172). Crisaborole leads to increased cAMP-dependent activation of PKA and inhibits downstream NFAT and NF-kappaB signaling pathways, thereby attenuating skin inflammation (PMID: 33763335).
